Ortholog: inulin fructotransferase (DFA-I-forming)
KEGG ortholog K10677
EC: 4.2.2.17

[Functional classification]
KEGG Orthology (KO) > Not Included in Pathway or Brite > Unclassified: metabolism > Enzymes with EC numbers
Enzymes > 4. Lyases > 4.2  Carbon-oxygen lyases > 4.2.2  Acting on polysaccharides > 4.2.2.17  inulin fructotransferase (DFA-I-forming)

[Cross-references]
GO: 0033997

[References]
Haraguchi K et al. Cloning and nucleotide sequence of the inulin fructotransferase (DFA I-producing) gene of Arthrobacter globiformis S14-3. Biosci Biotechnol Biochem 59:1809-12 (1995) PMID:8534968
